Pathway: malonyl-CoA biosynthesis
Organism: Streptococcus thermophilus (strain ATCC BAA-491 / LMD-9)

Class: Lipid metabolism

Sub-pathway: malonyl-CoA from acetyl-CoA
Step 1 of 1: Acetyl-coenzyme A carboxylase carboxyl transferase subunit alpha, gene accA (STER_0439), UniProt Q03M45, EC 2.1.3.15
  N(6)-carboxybiotinyl-L-lysyl-[protein] + acetyl-CoA = N(6)-biotinyl-L-lysyl-[protein] + malonyl-CoA [RHEA:54728]
  Location: Cytoplasm
  Function: Component of the acetyl coenzyme A carboxylase (ACC) complex. First, biotin carboxylase catalyzes the carboxylation of biotin on its carrier protein (BCCP) and then the CO(2) group is transferred by the carboxyltransferase to acetyl-CoA to form malonyl-CoA.
  Evidence for the pathway: by sequence model
Step 1 of 1: Acetyl-coenzyme A carboxylase carboxyl transferase subunit beta, gene accD (STER_0438), UniProt Q03M46, EC 2.1.3.15
  N(6)-carboxybiotinyl-L-lysyl-[protein] + acetyl-CoA = N(6)-biotinyl-L-lysyl-[protein] + malonyl-CoA [RHEA:54728]
  Cofactors: Zn(2+)
  Location: Cytoplasm
  Function: Component of the acetyl coenzyme A carboxylase (ACC) complex. Biotin carboxylase (BC) catalyzes the carboxylation of biotin on its carrier protein (BCCP) and then the CO(2) group is transferred by the transcarboxylase to acetyl-CoA to form malonyl-CoA.
  Evidence for the pathway: by sequence model
